Pathway: riboflavin biosynthesis
Organism: Fusobacterium nucleatum subsp. nucleatum (strain ATCC 25586 / DSM 15643 / BCRC 10681 / CIP 101130 / JCM 8532 / KCTC 2640 / LMG 13131 / VPI 4355)

Class: Cofactor biosynthesis

Sub-pathway: riboflavin from 2-hydroxy-3-oxobutyl phosphate and 5-amino-6-(D-ribitylamino)uracil
Step 1 of 2: 6,7-dimethyl-8-ribityllumazine synthase, gene ribH (FN1505), UniProt Q8RIR4, EC 2.5.1.78
  (2S)-2-hydroxy-3-oxobutyl phosphate + 5-amino-6-(D-ribitylamino)uracil = 6,7-dimethyl-8-(1-D-ribityl)lumazine + phosphate + 2 H2O + H(+) [RHEA:26152]
  Evidence for the pathway: by sequence model
